Reaction: ubiquinol-9 (MNXM1094084) + 2 NAD(+) (MNXM8) = 2 NADH (MNXM10) + ubiquinone-9 (MNXM1363635)
Not balanced or not checked.
Compounds:
- ubiquinol-9 (MNXM1094084; chebi:84424), C54H84O4, charge 0, SMILES COC1=C(O)C(C)=C(C/C=C(\C)CC/C=C(\C)CC/C=C(\C)CC/C=C(\C)CC/C=C(\C)CC/C=C(\C)CC/C=C(\C)CC/C=C(\C)CCC=C(C)C)C(O)=C1OC
- NAD(+) (MNXM8; chebi:57540), C21H26N7O14P2, charge -1, SMILES NC(=O)C1=CC=C[N+]([C@@H]2O[C@H](COP(=O)([O-])OP(=O)([O-])OC[C@H]3O[C@@H](N4C=NC5=C4N=CN=C5N)[C@H](O)[C@@H]3O)[C@@H](O)[C@H]2O)=C1
- NADH (MNXM10; chebi:57945), C21H27N7O14P2, charge -2, SMILES NC(=O)C1=CN([C@@H]2O[C@H](COP(=O)([O-])OP(=O)([O-])OC[C@H]3O[C@@H](N4C=NC5=C4N=CN=C5N)[C@H](O)[C@@H]3O)[C@@H](O)[C@H]2O)C=CC1
- ubiquinone-9 (MNXM1363635; chebi:18160), C54H82O4, charge 0, SMILES COC1=C(OC)C(=O)C(C/C=C(\C)CC/C=C(\C)CC/C=C(\C)CC/C=C(\C)CC/C=C(\C)CC/C=C(\C)CC/C=C(\C)CC/C=C(\C)CCC=C(C)C)=C(C)C1=O

The same reaction in each source database:
- ModelSEED: 2 NADH + Ubiquinone-9 = 2 NAD + ubiquinol(9)

Names: NADH dehydrogenase (quinone); NADH-DEHYDROGENASE-QUINONE-RXN.c.brachyexp.CPD-9957_UBIQUINONE-9
EC numbers: 1.6.99.5 (Transferred entry: 1.6.5.11)
Source identifiers: ModelSEED rxn39007
MetaNetX MNXR182680
